One subsystem of Gautam2020-Metabolic network of Thermotoga sp. Strain RQ7 (BioModels BIOMD0000001092), a genome-scale metabolic model of Thermotoga sp. RQ7: 41 reactions and 26 genes.
The model assigns no subsystems; reactions are grouped by the KEGG pathway of their KEGG reaction, so a group may be only a fragment of its pathway.

1. Orotate phosphoribosyltransferase, EC 2.4.2.10
   Orotidine 5'-phosphate + Diphosphate ⇌ Orotate + 5-Phospho-alpha-D-ribose 1-diphosphate  (cytosol)
   Genes: TRQ7_RS03135

2. Dihydoorotic acid dehydrogenase, EC 1.3.1.14
   (S)-Dihydroorotate + NAD ⇌ NADH; Nicotinamide adenine dinucleotide - reduced + Orotate + H  (cytosol)
   Genes: TRQ7_RS03125 and TRQ7_RS03120

3. Uracil phosphoribosyltransferase, EC 2.4.2.9
   5-Phospho-alpha-D-ribose 1-diphosphate + Uracil → Diphosphate + UMP  (cytosol)
   Genes: TRQ7_RS01045

4. UMP kinase, EC 2.7.4.4, 2.7.4.22, 2.7.4.14
   ATP + UMP → ADP + UDP  (cytosol)
   Genes: TRQ7_RS06605

5. 5'-nucleotidase (UMP), EC 3.1.3.5
   H2O + UMP → Phosphate + Uridine  (cytosol)
   Genes: TRQ7_RS05405 or TRQ7_RS04975

6. Uridine kinase (GTP:Uridine), EC 2.7.1.48
   GTP + Uridine → GDP + H + UMP  (cytosol)
   Genes: TRQ7_RS00895

7. Uridine kinase ATPUridine, EC 2.7.1.48, 2.7.1.213
   ATP + Uridine → ADP + H + UMP  (cytosol)
   Genes: TRQ7_RS00895

8. Orotidine-5'-phosphate decarboxylase, EC 4.1.1.23
   H + Orotidine 5'-phosphate → CO2 + UMP  (cytosol)
   Genes: TRQ7_RS03130

9. Carbamoyl-phosphate synthase (glutamine-hydrolysing), EC 6.3.5.5
   2 ATP + L-Glutamine + H2O + Bicarbonate → 2 ADP + Carbamoyl phosphate + L-Glutamate + 2 H + Phosphate  (cytosol)
   Genes: TRQ7_RS01985 and TRQ7_RS01990

10. Aspartate carbamoyltransferase, EC 2.1.3.2
   L-Aspartate + Carbamoyl phosphate → N-Carbamoyl-L-aspartate + H + Phosphate  (cytosol)
   Genes: TRQ7_RS05410

11. Dihydroorotase, EC 3.5.2.3
   (S)-Dihydroorotate + H2O ⇌ N-Carbamoyl-L-aspartate + H  (cytosol)
   Genes: TRQ7_RS03115

12. Nucleoside-diphosphate kinase (ATP:UDP), EC 2.7.4.6
   ATP + UDP ⇌ ADP + UTP  (cytosol)
   Genes: TRQ7_RS06415

13. Nucleoside triphosphate pyrophosphorylase (utp), EC 3.6.1.8, 3.6.1.9
   H2O + UTP → H + Diphosphate + UMP  (cytosol)
   Genes: TRQ7_RS00070

14. CTP synthase (glutamine), EC 6.3.4.2
   ATP + L-Glutamine + H2O + UTP → ADP + CTP + L-Glutamate + 2 H + Phosphate  (cytosol)
   Genes: TRQ7_RS00630

15. Nucleoside triphosphate pyrophosphorylase (ctp), EC 3.6.1.8, 3.6.1.9, 3.6.1.65
   CTP + H2O → CMP + H + Diphosphate  (cytosol)
   Genes: TRQ7_RS00070

16. Nucleoside-diphosphate kinase (ATP:CDP), EC 2.7.4.6
   ATP + CDP ⇌ ADP + CTP  (cytosol)
   Genes: TRQ7_RS06415

17. Ribonucleoside triphosphate reductase CTP, EC 1.17.4.2
   CTP + Reduced thioredoxin → dCTP + H2O + Oxidized thioredoxin  (cytosol)
   Genes: TRQ7_RS03010

18. Nucleoside-diphosphate kinase (ATP:dCDP), EC 2.7.4.6
   ATP + dCDP ⇌ ADP + dCTP  (cytosol)
   Genes: TRQ7_RS06415

19. Nucleoside triphosphate pyrophosphorylase (dctp), EC 3.6.1.9, 3.6.1.12, 3.6.1.65
   dCTP + H2O → dCMP + H + Diphosphate  (cytosol)
   Genes: TRQ7_RS00070

20. DCMP deaminase, EC 3.5.4.12
   dCMP + H + H2O ⇌ dUMP + Ammonium  (cytosol)
   Genes: TRQ7_RS02780

21. Thymidylate synthase (FAD dependent), EC 2.1.1.148
   dUMP + H + 5,10-Methylenetetrahydrofolate + NADPH → dTMP + NADP + 5,6,7,8-Tetrahydrofolate  (cytosol)
   Genes: TRQ7_RS02565

22. DTMP kinase, EC 2.7.4.13, 2.7.4.12, 2.7.4.9
   ATP + dTMP ⇌ ADP + dTDP  (cytosol)
   Genes: TRQ7_RS08675

23. Nucleoside-diphosphate kinase (ATP:dTDP), EC 2.7.4.6
   ATP + dTDP ⇌ ADP + dTTP  (cytosol)
   Genes: TRQ7_RS06415

24. 5'-nucleotidase (dTMP), EC 3.1.3.35, 3.1.3.89, 3.1.3.5
   dTMP + H2O → Phosphate + Thymidine  (cytosol)
   Genes: TRQ7_RS04975

25. Thymidine kinase (ATP:thymidine), EC 2.7.1.145, 2.7.1.21
   ATP + Thymidine → ADP + dTMP + H  (cytosol)
   Genes: TRQ7_RS02795

26. Uridylate kinase (dUMP), EC 2.7.4.13, 2.7.4.4, 2.7.4.9
   ATP + dUMP ⇌ ADP + 2'-Deoxyuridine 5'-diphosphate  (cytosol)
   Genes: TRQ7_RS06605

27. 5'-nucleotidase (dUMP), EC 3.1.3.5, 3.1.3.89
   dUMP + H2O → Deoxyuridine + Phosphate  (cytosol)
   Genes: TRQ7_RS04975

28. Deoxyuridine kinase (ATP:Deoxyuridine), EC 2.7.1.145, 2.7.1.21
   ATP + Deoxyuridine → ADP + dUMP + H  (cytosol)
   Genes: TRQ7_RS02795

29. Cytidylate kinase (dCMP), EC 2.7.4.13, 2.7.4.14, 2.7.4.25
   ATP + dCMP ⇌ ADP + dCDP  (cytosol)
   Genes: TRQ7_RS06605

30. 5'-nucleotidase (dCMP), EC 3.1.3.5, 3.1.3.89
   dCMP + H2O → Deoxycytidine + Phosphate  (cytosol)
   Genes: TRQ7_RS04975

31. Deoxycytidine deaminase, EC 3.5.4.5
   Deoxycytidine + H + H2O → Deoxyuridine + Ammonium  (cytosol)
   Genes: TRQ7_RS00410

32. Thioredoxin reductase (NADPH), EC 1.8.1.9, 1.6.4.5
   H + NADPH + Oxidized thioredoxin → NADP + Reduced thioredoxin  (cytosol)
   Genes: TRQ7_RS00290 or TRQ7_RS04240

33. Ribonucleoside-diphosphate reductase (CDP), EC 1.17.4.1
   CDP + Reduced thioredoxin → dCDP + H2O + Oxidized thioredoxin  (cytosol)
   Genes: TRQ7_RS04315

34. Ribonucleoside triphosphate reductase UTP, EC 1.17.4.2
   Reduced thioredoxin + UTP → dUTP + H2O + Oxidized thioredoxin  (cytosol)
   Genes: TRQ7_RS03010

35. DUTP diphosphatase, EC 3.6.1.-, 3.6.1.23, 3.6.1.9
   dUTP + H2O → dUMP + H + Diphosphate  (cytosol)
   Genes: TRQ7_RS00070

36. Ribonucleoside-diphosphate reductase (UDP), EC 1.17.4.1
   Reduced thioredoxin + UDP → 2'-Deoxyuridine 5'-diphosphate + H2O + Oxidized thioredoxin  (cytosol)
   Genes: TRQ7_RS04315

37. Cytidylate kinase (CMP), EC 2.7.4.25, 2.7.4.14
   ATP + CMP ⇌ ADP + CDP  (cytosol)
   Genes: TRQ7_RS06605

38. 5'-nucleotidase (CMP), EC 3.1.3.5, 3.1.3.91
   CMP + H2O → Cytidine + Phosphate  (cytosol)
   Genes: TRQ7_RS05405 or TRQ7_RS04975

39. Cytidine deaminase, EC 3.5.4.5
   Cytidine + H + H2O → Ammonium + Uridine  (cytosol)
   Genes: TRQ7_RS00410

40. Cytidine kinase (GTP), EC 2.7.1.48, 2.7.1.213
   Cytidine + GTP → CMP + GDP + H  (cytosol)
   Genes: TRQ7_RS00895

41. Pyrimidine-nucleoside phosphorylase (cytosine), EC 2.4.2.2
   Cytosine + alpha-D-Ribose 1-phosphate → Cytidine + Phosphate  (cytosol)
   Genes: TRQ7_RS05020

Subsystem: Pyrimidine metabolism